An enzyme

## Reaction
(2E,6E)-farnesyl diphosphate + H2O = 8-epi-cedrol + diphosphate

## Reactions in KEGG
trans,trans-Farnesyl diphosphate + H2O <=> 8-epi-Cedrol + Diphosphate (R09140)

## Substrates
(2E,6E)-farnesyl diphosphate; H2O

## Products
8-epi-cedrol; diphosphate

## Pathways
Sesquiterpenoid and triterpenoid biosynthesis (map00909)
Biosynthesis of secondary metabolites (map01110)

This enzyme is epi-cedrol synthase.
EC 4.2.3.39
Class: Lyases > Carbon-oxygen lyases > Acting on phosphates
Systematic name: (2E,6E)-farnesyl-diphosphate diphosphate-lyase (8-epi-cedrol-forming)
Also called: 8-epicedrol synthase; epicedrol synthase

## Comment
The enzyme is activated by Mg2+ [2]. Similar to many other plant terpenoid synthases, this enzyme produces many products from a single substrate. The predominant product is the cyclic sesquiterpenoid alcohol, 8-epi-cedrol, with minor products including cedrol and the olefins alpha-cedrene, beta-cedrene, (E)-beta-farnesene and (E)-alpha-bisabolene [1].

## Orthologs
epi-cedrol synthase (ECS1, K14176)

## History
EC 4.2.3.39 created 2009

## References
Mercke P et al. Cloning, expression, and characterization of epi-cedrol synthase, a sesquiterpene cyclase from Artemisia annua L. Arch Biochem Biophys 369:213-22 (1999) PMID:10486140
Hua L and Matsuda SP. The molecular cloning of 8-epicedrol synthase from Artemisia annua. Arch Biochem Biophys 369:208-12 (1999) PMID:10486139
